A biochemical reaction

Equation:
(R)-S-Adenosyl-L-methionine + H2O <=> Adenosine + L-Methionine

Compounds:
  H2O (C00001, H2O)
  L-Methionine (C00073, C5H11NO2S)
  Adenosine (C00212, C10H13N5O4)
  (R)-S-Adenosyl-L-methionine (C22529, C15H22N6O5S)

Substrate-product pairs:
  L-Methionine / (R)-S-Adenosyl-L-methionine (RC00021)
  Adenosine / (R)-S-Adenosyl-L-methionine (RC03530)

Name of this reaction: S-adenosyl-L-methionine hydrolase (adenosine-forming)
KEGG reaction R12098

Enzymes:
  3.13.1.9 S-inosyl-L-homocysteine hydrolase (EC 3.13.2.3)

Orthologs:
  S-adenosyl-L-methionine hydrolase (adenosine-forming) (K22205)
